MNXR111962: R08417

Reaction: (8aS)-octahydroindolizin-1-one (MNXM5415) = slaframine (MNXM82194)
Not balanced or not checked.
Compounds:
- (8aS)-octahydroindolizin-1-one (MNXM5415; chebi:167645), C8H14NO, charge 1, SMILES O=C1CC[NH+]2CCCC[C@@H]12
- slaframine (MNXM82194; chebi:9173), C10H18N2O2, charge 0, SMILES CC(=O)O[C@H]1CCN2C[C@@H](N)CCC12

The same reaction in each source database:
- KEGG R08417: 1-Indolizidinone <=> Slaframine
- ModelSEED rxn12067 (R08417): 1-Indolizidinone = Slaframine
